beta-Gal-(1->3)-beta-GalNAc-(1->4)-[alpha-Neu5Ac-(2->8)-alpha-Neu5Ac-(2->8)-alpha-Neu5Ac-(2->3)]-beta-Gal-(1->4)-beta-Glc-(1<->1')-Cer (Homo sapiens): relations recorded in Recon X
Pathway Commons derived these pairs by rule from the database's reactions. Any PMIDs belong to those reactions, and may not test the pair.

beta-Gal-(1->3)-beta-GalNAc-(1->4)-[alpha-Neu5Ac-(2->8)-alpha-Neu5Ac-(2->8)-alpha-Neu5Ac-(2->3)]-beta-Gal-(1->4)-beta-Glc-(1<->1')-Cer is produced from UDP-D-galactose(2-); beta-GalNAc-(1->4)-[alpha-Neu5Ac-(2->8)-alpha-Neu5Ac-(2->8)-alpha-Neu5Ac-(2->3)]-beta-Gal-(1->4)-beta-Glc-(1->1')-Cer.
beta-Gal-(1->3)-beta-GalNAc-(1->4)-[alpha-Neu5Ac-(2->8)-alpha-Neu5Ac-(2->8)-alpha-Neu5Ac-(2->3)]-beta-Gal-(1->4)-beta-Glc-(1<->1')-Cer is used to produce alpha-Neup5Ac-(2->3)-beta-D-Galp-(1->3)-beta-D-GalpNAc-(1->4)-[alpha-Neup5Ac-(2->8)-alpha-Neup5Ac-(2->8)-alpha-Neup5Ac-(2->3)]-beta-D-Galp-(1->4)-beta-D-Glcp-(1<->1')-Cer; cytidine 5'-monophosphate(2-).
beta-Gal-(1->3)-beta-GalNAc-(1->4)-[alpha-Neu5Ac-(2->8)-alpha-Neu5Ac-(2->8)-alpha-Neu5Ac-(2->3)]-beta-Gal-(1->4)-beta-Glc-(1<->1')-Cer reacts with CMP-N-acetyl-beta-neuraminate(2-).